Organism: Escherichia coli O17:K52:H18 (strain UMN026 / ExPEC)

Sub-pathway: precorrin-2 from uroporphyrinogen III
Step 1 of 1: Siroheme synthase, gene cysG (ECUMN_3831), UniProt B7NDX8, EC 2.1.1.107, 1.3.1.76, 4.99.1.4
  uroporphyrinogen III + 2 S-adenosyl-L-methionine = precorrin-2 + 2 S-adenosyl-L-homocysteine + H(+) [RHEA:32459]
  precorrin-2 + NAD(+) = sirohydrochlorin + NADH + 2 H(+) [RHEA:15613]
  siroheme + 2 H(+) = sirohydrochlorin + Fe(2+) [RHEA:24360]
  Function: Multifunctional enzyme that catalyzes the SAM-dependent methylations of uroporphyrinogen III at position C-2 and C-7 to form precorrin-2 via precorrin-1. Then it catalyzes the NAD-dependent ring dehydrogenation of precorrin-2 to yield sirohydrochlorin. Finally, it catalyzes the ferrochelation of sirohydrochlorin to yield siroheme.
  Evidence for the pathway: by sequence model

Sub-pathway: sirohydrochlorin from precorrin-2
Step 1 of 1: Siroheme synthase, gene cysG (ECUMN_3831), UniProt B7NDX8, EC 2.1.1.107, 1.3.1.76, 4.99.1.4
  uroporphyrinogen III + 2 S-adenosyl-L-methionine = precorrin-2 + 2 S-adenosyl-L-homocysteine + H(+) [RHEA:32459]
  precorrin-2 + NAD(+) = sirohydrochlorin + NADH + 2 H(+) [RHEA:15613]
  siroheme + 2 H(+) = sirohydrochlorin + Fe(2+) [RHEA:24360]
  Evidence for the pathway: by sequence model

Sub-pathway: siroheme from sirohydrochlorin
Step 1 of 1: Siroheme synthase, gene cysG (ECUMN_3831), UniProt B7NDX8, EC 2.1.1.107, 1.3.1.76, 4.99.1.4
  uroporphyrinogen III + 2 S-adenosyl-L-methionine = precorrin-2 + 2 S-adenosyl-L-homocysteine + H(+) [RHEA:32459]
  precorrin-2 + NAD(+) = sirohydrochlorin + NADH + 2 H(+) [RHEA:15613]
  siroheme + 2 H(+) = sirohydrochlorin + Fe(2+) [RHEA:24360]
  Evidence for the pathway: by sequence model

Pathway: siroheme biosynthesis (porphyrin-containing compound metabolism) in Escherichia coli O17:K52:H18 (strain UMN026 / ExPEC).
